PSMA8: pathway-derived functional interactions
Reactome functional interaction network. Organism: Homo sapiens.

- PSMA8 is functionally linked, without direction, to [same complex, shared input] ADRM1, PSMA1, PSMA2, PSMA3, PSMA5, PSMA6, PSMA7, PSMB1, PSMB2, PSMB3, PSMB4, PSMB5, PSMB6, PSMB7, PSMC1, PSMC2, PSMC3, PSMC4, PSMC5, PSMC6, PSMD1, PSMD11, PSMD12, PSMD13, PSMD14, PSMD2, PSMD3, PSMD6, PSMD7, PSMD8, PSME4, PSMG3, PSMG4, SEM1.
- PSMA8 is functionally linked, without direction, to [shared input] PAAF1, PSMD10, PSMD4, PSMD5.